MNXR178318: RXN-9255.c

Reaction: Heliannuol C = (2S,4R,5R)-4-ethenyl-2-(2-hydroxypropan-2-yl)-8-methyl-1-oxaspiro[4.5]dec-7-ene-6,9-dione
Not balanced or not checked.

The same reaction in each source database:
- ModelSEED rxn28456 (RXN-9255.c): (3R,5S)-5-ethenyl-2,2,8-trimethyl-2,3,4,5-tetrahydro-1-benzoxepine-3,7-diol = (2S,4R,5R)-4-ethenyl-2-(2-hydroxypropan-2-yl)-8-methyl-1-oxaspiro[4.5]dec-7-ene-6,9-dione
